Proposed mechanism for the role of AMPK on lipid and glucose metabolisms in liver tissue
Bioactive Peptides from Meretrix lusoria Enzymatic Hydrolysate as a Potential Treatment for Obesity in db/db Mice. Ramakrishna Chilakala, et al. Nutrients. 2024 Jun;16(12). PMC11206624, F8

Proposed mechanism for the role of AMPK on lipid and glucose metabolisms in liver tissue. The MLP treatment activates AMPK activity, which leads to downregulated lipogenic enzymes such as ACC and FAS. The results indicate that the AMPK pathway may increase glucose transport as well as fatty acid oxidation

Candidate Homo sapiens genes, from OCR of the figure and alias matching: SLC2A2, PRKAA1, PRKAA2, PRKAB1, PRKAB2, PRKAG1, PRKAG2, PRKAG3, G6PC1, G6PC2, G6PC3, ACACA, BMS1, ACACB, SLC2A4, CPT1A, CPT2, CHPT1, SREBF1, PCK2, CREB1, CREB3, CREB5, CREB3L1, CREB3L2, CREB3L3, CREB3L4, CREM, ATF1, ATF2, FAS, FASN
